A mathematical model (Homo sapiens)

Compartments: compartment (size 1)

Species
- Susceptible: initial 500; NCIT:C16505
- Zombie: initial 1
- Removal: initial 0; NCIT:C64914

Reactions
1. Birth: (nothing) => Susceptible
   rate = compartment * Function_for_Birth(p)
   NCIT:C25155
2. Zombification: (nothing) => Zombie
   modifiers: Susceptible (raises the rate), Removal (raises the rate)
   rate = compartment * Function_for_Zombification(beta, Susceptible, Zombie, zeta, Removal)
3. Susceptible to Zombie or death: Susceptible => (nothing)
   modifier: Zombie (raises the rate)
   rate = compartment * Function_for_Susceptible_to_Zombie_or_death(beta, Susceptible, Zombie, delta)
   NCIT:C16505
4. Removal of zombie or susceptible: (nothing) => Removal
   modifiers: Susceptible (raises the rate), Zombie (raises the rate)
   rate = compartment * Function_for_Removal_of_zombie_or_susceptible(alpha, Susceptible, Zombie, delta)
   NCIT:C64914
5. Resurrection to Zombie: Removal => (nothing)
   modifiers: Susceptible, Zombie
   rate = compartment * Function_for_resurrection_to_Zombie(zeta, Removal)
   NCIT:C37987
6. Death from Zombie: Zombie => (nothing)
   modifier: Susceptible (raises the rate)
   rate = compartment * Function_for_Death_from_Zombie(alpha, Susceptible, Zombie)
   GO:0016265

Functions
- Function_for_Removal_of_zombie_or_susceptible(beta, Susceptible, Zombie, delta) = beta * Susceptible * Zombie + delta * Susceptible
- Function_for_resurrection_to_Zombie(zeta, Removal) = zeta * Removal
- Function_for_Susceptible_to_Zombie_or_death(beta, Susceptible, Zombie, delta) = beta * Susceptible * Zombie + delta * Susceptible
- Function_for_Death_from_Zombie(alpha, Susceptible, Zombie) = alpha * Susceptible * Zombie
- Function_for_Zombification(beta, Susceptible, Zombie, zeta, Removal) = beta * Susceptible * Zombie + zeta * Removal
- Function_for_Birth(p) = p

Parameters
alpha = 0.005; beta = 0.0095; delta = 0.0001; zeta = 0.0001; p = 0.05

This is New Model (BioModels BIOMD0000000882).

Organism: Homo sapiens
Annotated as: DOID:0050117, GO:0016032

Munz2009 - Zombie SIZRC 
This is the model with an latent infection and cure for zombies described in the article. 
This model was originally created by libAntimony v1.4 (using libSBML 3.4.1). 
This model is described in the article: 
When zombies attack!: Mathematical modelling of an outbreak of zombie infection 
P. Munz, I. Hudea, J. Imad and R.J. Smith? 
Infectious Disease Modelling Research Progress 2009, chapter 4, pp 133-150. Editors: Jean Michel Tchuenche and C. Chiyaka; Nova Science Publishers, Inc., NY, USA. 
Abstract: 
Zombies are a popular figure in pop culture/entertainment and they are usually portrayed as being brought about through an outbreak or epidemic. Consequently, we model a zombie attack, using biological assumptions based on popular zombie movies. We introduce a basic model for zombie infection, determine equilibria and their stability, and illustrate the outcome with numerical solutions. We then refine the model to introduce a latent period of zombification, whereby humans are infected, but not infectious, before becoming undead. We then modify the model to include the effects of possible quarantine or a cure. Finally, we examine the impact of regular, impulsive reductions in the number of zombies and derive conditions under which eradication can occur. We show that only quick, aggressive attacks can stave off the doomsday scenario: the collapse of society as zombies overtake us all. 
Publication: When Zombies Attack!: Mathematical modelling of an outbreak of zombie infection | P. Munz, I. Hudea, J. Imad and R.J. Smith | Infectious Disease Modelling Research Progress , 11/ 2009 , Other Link (URL): http://www.mathworks.co.uk/matlabcentral/linkexchange/links/1749-when-zombies-attack-mathematical-modelling-of-an-outbreak-of-zombie-infection | Department of Mathematics and Faculty of Medicine, The University of Ottawa | Zombies are a popular figure in pop culture/entertainment and they are usually portrayed as being brought about through an outbreak or epidemic. Consequently, we model a zombie attack, using biological assumptions based on popular zombie movies. We introduce a basic model for zombie infection, determine equilibria and their stability, and illustrate the outcome with numerical solutions. We then refine the model to introduce a latent period of zombification, whereby humans are infected, but not infectious, before becoming undead. We then modify the model to include the effects of possible quarantine or a cure. Finally, we examine the impact of regular, impulsive reductions in the number of zombies and derive conditions under which eradication can occur. We show that only quick, aggressive attacks can stave off the doomsday scenario: the collapse of society as zombies overtake us all.